Ortholog: cilia- and flagella-associated protein 74
KEGG ortholog K25607
Symbol: CFAP74

[Diseases]
  Primary ciliary dyskinesia (H00564)

[Functional classification]
  KEGG Orthology (KO) > Brite Hierarchies > Protein families: signaling and cellular processes > Cilium and associated proteins
  Cilium and associated proteins > Motile cilia and associated proteins > Sperm associated proteins

[Genes in model organisms]
  Homo sapiens (human): CFAP74
  Mus musculus (house mouse): Cfap74
  Rattus norvegicus (rat): Cfap74
  Danio rerio (zebrafish): cfap74

[References]
  Sha Y et al. Biallelic mutations of CFAP74 may cause human primary ciliary dyskinesia and MMAF phenotype. J Hum Genet 65:961-969 (2020) doi:10.1038/s10038-020-0790-2
